Pathway figure: Sterol biosynthetic pathway in Leishmania
Paper: Drug targets in Leishmania. Bhavna Chawla, et al. J Parasit Dis. 2010 Apr;34(1):1-13. PMC3081701, F1

Caption: Sterol biosynthetic pathway in Leishmania. The pathway shows the important steps and the enzymes involved in sterol biosynthesis. The final product in trypanosomatids is ergosterol as opposed to cholesterol in mammalian cells
